# ArgR regulon

Organism: Clostridium kluyveri DSM 555
Source: RegPrecise 3
Regulator type: Transcription factor
Regulation mode: repressor
Size: 13 genes in 3 operons
Method: comparative genomics reconstruction; positions are relative to the first gene's start codon

Regulated operons:
- argC-argJ-argB-argD. Sites: TTGTACATTTATAAAA at -257 (score 4.7); TTGTATATTTATAATG at -224 (score 4.6); ATTAATTTTTATAAAA at -123 (score 4.8); TTGCATATTTATTTAT at -102 (score 4.8). Genes: argC (CKL_1553): N-acetyl-gamma-glutamyl-phosphate reductase (EC 1.2.1.38); argJ (CKL_1554): Glutamate N-acetyltransferase (EC 2.3.1.35) / N-acetylglutamate synthase (EC 2.3.1.1); argB (CKL_1555): Acetylglutamate kinase (EC 2.7.2.8); argD (CKL_1556): Acetylornithine aminotransferase (EC 2.6.1.11).
- artP2-argF-carA2-carB2. Sites: ATGTATATGTATAAAT at -222 (score 4.9); ATGTATAATTATAAGG at -122 (score 4.6). Genes: artP2 (CKL_2377): Arginine ABC transporter, substrate-binding protein; argF (CKL_2376): Ornithine carbamoyltransferase (EC 2.1.3.3); carA2 (CKL_2375): Carbamoyl-phosphate synthase small chain (EC 6.3.5.5); carB2 (CKL_2374): Carbamoyl-phosphate synthase large chain (EC 6.3.5.5).
- artP2-artQ2-artM2-argG-argH. Sites: TTGCATAATTATAATA at -88 (score 4.8); ATGTATAATTATTTAT at -68 (score 5.1). Genes: artP2 (CKL_0978): Arginine ABC transporter, substrate-binding protein; artQ2 (CKL_0979): Arginine ABC transporter, permease protein; artM2 (CKL_0980): Arginine ABC transporter, ATP-binding protein; argG (CKL_0981): Argininosuccinate synthase (EC 6.3.4.5); argH (CKL_0982): Argininosuccinate lyase (EC 4.3.2.1).

Biological process: Arginine biosynthesis
Effector: Arginine
Regulator family: ArgR
Regulator locus tag: CKL_1234
Regulog: ArgR - Clostridia-1
